Organism: Bos taurus
Type: enzyme
General function: Involved in ferric iron binding
Specific function: Transferrins are iron binding transport proteins which can bind two Fe(3+) ions in association with the binding of an anion, usually bicarbonate. It is responsible for the transport of iron from sites of absorption and heme degradation to those of storage and utilization. Serum transferrin may also have a further role in stimulating cell proliferation.

Associated metabolites
Hydrogen carbonate; Heme

Protein: Serotransferrin (gene TF, UniProt Q29443, BMDBP01433, locus 1q41-q46)